probable beta-lactamase (PA5514)

Organism: Pseudomonas aeruginosa PAO1
Location: Unknown
General function: beta-lactam antibiotic catabolic process
Specific function: beta-lactamase activity, penicillin binding

Gene Ontology:
Function: beta-lactamase activity; penicillin binding
Process: beta-lactam antibiotic catabolic process